Source: MiMeDB, the Microbial Metabolites Database

Reactions (main precursor => main product)
PS(19:0cycv8c/17:0cycw7c) => PE(19:0cycv8c/17:0cycw7c); enzyme: Phosphatidylserine decarboxylase proenzyme; found in 1 microbe, among them Escherichia coli; source PathBank
PS(19:0cycv8c/19:0cycv8c) => PE(19:0cycv8c/19:0cycv8c); enzyme: Phosphatidylserine decarboxylase proenzyme; found in 1 microbe, among them Escherichia coli; source PathBank
PS(17:0cycw7c/18:1(9Z)) => PE(17:0cycw7c/18:1(9Z)); enzyme: Phosphatidylserine decarboxylase proenzyme; found in 1 microbe, among them Escherichia coli; source PathBank
PS(10:0/17:0cycw7c) => PE(10:0/17:0cycw7c); enzyme: Phosphatidylserine decarboxylase proenzyme; found in 1 microbe, among them Escherichia coli; source PathBank
PS(12:0(3-OH)/12:0(3-OH)) => PE(12:0(3-OH)/12:0(3-OH)); enzyme: Phosphatidylserine decarboxylase proenzyme; found in 1 microbe, among them Escherichia coli; source PathBank
PS(12:0(3-OH)/12:0) => PE(12:0(3-OH)/12:0); enzyme: Phosphatidylserine decarboxylase proenzyme; found in 1 microbe, among them Escherichia coli; source PathBank
PS(12:0(3-OH)/17:0cycw7c) => PE(12:0(3-OH)/17:0cycw7c); enzyme: Phosphatidylserine decarboxylase proenzyme; found in 1 microbe, among them Escherichia coli; source PathBank
PS(12:0/12:0(3-OH)) => PE(12:0/12:0(3-OH)); enzyme: Phosphatidylserine decarboxylase proenzyme; found in 1 microbe, among them Escherichia coli; source PathBank
PS(12:0/17:0cycw7c) => PE(12:0/17:0cycw7c); enzyme: Phosphatidylserine decarboxylase proenzyme; found in 1 microbe, among them Escherichia coli; source PathBank
PS(14:0(3-OH)/14:0(3-OH)) => PE(14:0(3-OH)/14:0(3-OH)); enzyme: Phosphatidylserine decarboxylase proenzyme; found in 1 microbe, among them Escherichia coli; source PathBank
PS(14:0(3-OH)/14:0) => PE(14:0(3-OH)/14:0); enzyme: Phosphatidylserine decarboxylase proenzyme; found in 1 microbe, among them Escherichia coli; source PathBank
PS(14:0(3-OH)/16:1(9Z)) => PE(14:0(3-OH)/16:1(9Z)); enzyme: Phosphatidylserine decarboxylase proenzyme; found in 1 microbe, among them Escherichia coli; source PathBank
PS(14:0/14:0(3-OH)) => PE(14:0/14:0(3-OH)); enzyme: Phosphatidylserine decarboxylase proenzyme; found in 1 microbe, among them Escherichia coli; source PathBank
PS(15:0/14:0(3-OH)) => PE(15:0/14:0(3-OH)); enzyme: Phosphatidylserine decarboxylase proenzyme; found in 1 microbe, among them Escherichia coli; source PathBank
PS(16:0/12:0) => PE(16:0/12:0); enzyme: Phosphatidylserine decarboxylase proenzyme; found in 1 microbe, among them Escherichia coli; source PathBank
PS(16:1(9Z)/10:0) => PE(16:1(9Z)/10:0); enzyme: Phosphatidylserine decarboxylase proenzyme; found in 1 microbe, among them Escherichia coli; source PathBank
PS(16:1(9Z)/12:0) => PE(16:1(9Z)/12:0); enzyme: Phosphatidylserine decarboxylase proenzyme; found in 1 microbe, among them Escherichia coli; source PathBank
PS(16:1(9Z)/14:0(3-OH)) => PE(16:1(9Z)/14:0(3-OH)); enzyme: Phosphatidylserine decarboxylase proenzyme; found in 1 microbe, among them Escherichia coli; source PathBank
PS(14:0/17:0cycw7c) => PE(14:0(3-OH)/17:0cycw7c); enzyme: Phosphatidylserine decarboxylase proenzyme; found in 1 microbe, among them Escherichia coli; source PathBank
PS(16:1(9Z)/19:0) => PE(16:1(9Z)/19:0); enzyme: Phosphatidylserine decarboxylase proenzyme; found in 1 microbe, among them Escherichia coli; source PathBank
PS(17:0/16:1(9Z)) => PE(17:0/16:1(9Z)); enzyme: Phosphatidylserine decarboxylase proenzyme; found in 1 microbe, among them Escherichia coli; source PathBank
PS(17:0cycw7c/10:0(3-OH)) => PE(17:0cycw7c/10:0(3-OH)); enzyme: Phosphatidylserine decarboxylase proenzyme; found in 1 microbe, among them Escherichia coli; source PathBank
PS(12:0/12:0) => PE(12:0/12:0); enzyme: Phosphatidylserine decarboxylase proenzyme; found in 1 microbe, among them Escherichia coli; source PathBank
PS(17:0cycw7c/12:0) => PE(17:0cycw7c/12:0); enzyme: Phosphatidylserine decarboxylase proenzyme; found in 1 microbe, among them Escherichia coli; source PathBank
PS(18:0/10:0) => PE(18:0/10:0); enzyme: Phosphatidylserine decarboxylase proenzyme; found in 1 microbe, among them Escherichia coli; source PathBank
PS(18:0/12:0) => PE(18:0/12:0); enzyme: Phosphatidylserine decarboxylase proenzyme; found in 1 microbe, among them Escherichia coli; source PathBank
PS(18:1(11Z)/10:0) => PE(18:1(11Z)/10:0); enzyme: Phosphatidylserine decarboxylase proenzyme; found in 1 microbe, among them Escherichia coli; source PathBank
PS(18:1(11Z)/12:0) => PE(18:1(11Z)/12:0); enzyme: Phosphatidylserine decarboxylase proenzyme; found in 1 microbe, among them Escherichia coli; source PathBank
PS(18:1(11Z)/17:0) => PE(18:1(11Z)/17:0); enzyme: Phosphatidylserine decarboxylase proenzyme; found in 1 microbe, among them Escherichia coli; source PathBank
PS(18:1(11Z)/19:0) => PE(18:1(11Z)/19:0); enzyme: Phosphatidylserine decarboxylase proenzyme; found in 1 microbe, among them Escherichia coli; source PathBank
PS(19:0cycw8c/10:0) => PE(19:0cycw8c/10:0); enzyme: Phosphatidylserine decarboxylase proenzyme; found in 1 microbe, among them Escherichia coli; source PathBank
PS(18:1(9Z)/17:0cycw7c) => PE(18:1(9Z)/17:0cycw7c); enzyme: Phosphatidylserine decarboxylase proenzyme; found in 1 microbe, among them Escherichia coli; source PathBank
PS(16:0/17:0cycw7c) => PE(16:0/17:0cycw7c); enzyme: Phosphatidylserine decarboxylase proenzyme; found in 1 microbe, among them Escherichia coli; source PathBank
PS(i-19:0/19:0cycw7) => PE(19:iso/19:0cycv8c); enzyme: Phosphatidylserine decarboxylase proenzyme; found in 1 microbe, among them Escherichia coli; source PathBank
PS(19:iso/17:0cycw7c) => PE(19:iso/17:0cycw7c); enzyme: Phosphatidylserine decarboxylase proenzyme; found in 1 microbe, among them Escherichia coli; source PathBank
PS(10:0(3-OH)/17:0cycw7c) => PE(10:0(3-OH)/17:0cycw7c); enzyme: Phosphatidylserine decarboxylase proenzyme; found in 1 microbe, among them Escherichia coli; source PathBank
PS(14:0/15:0cyclo) => PE(14:0/15:0cyclo); enzyme: Phosphatidylserine decarboxylase proenzyme; found in 1 microbe, among them Escherichia coli; source PathBank
PS(15:0cyclo/14:0) => PE(15:0cyclo/14:0); enzyme: Phosphatidylserine decarboxylase proenzyme; found in 1 microbe, among them Escherichia coli; source PathBank
PS(14:0/19:0cycv8c) => PE(14:0/19:0cycv8c); enzyme: Phosphatidylserine decarboxylase proenzyme; found in 1 microbe, among them Escherichia coli; source PathBank
PS(15:0cyclo/15:0cyclo) => PE(15:0cyclo/15:0cyclo); enzyme: Phosphatidylserine decarboxylase proenzyme; found in 1 microbe, among them Escherichia coli; source PathBank
PS(15:0cyclo/16:0) => PE(15:0cyclo/16:0); enzyme: Phosphatidylserine decarboxylase proenzyme; found in 1 microbe, among them Escherichia coli; source PathBank
PS(15:0cyclo/17:0cycw7c) => PE(15:0cyclo/17:0cycw7c); enzyme: Phosphatidylserine decarboxylase proenzyme; found in 1 microbe, among them Escherichia coli; source PathBank
PS(17:0cycw7c/15:0cyclo) => PE(17:0cycw7c/15:0cyclo); enzyme: Phosphatidylserine decarboxylase proenzyme; found in 1 microbe, among them Escherichia coli; source PathBank
PS(15:0cyclo/19:0cycv8c) => PE(15:0cyclo/19:0cycv8c); enzyme: Phosphatidylserine decarboxylase proenzyme; found in 1 microbe, among them Escherichia coli; source PathBank
PS(19:0cycv8c/15:0cyclo) => PE(19:0cycv8c/15:0cyclo); enzyme: Phosphatidylserine decarboxylase proenzyme; found in 1 microbe, among them Escherichia coli; source PathBank
PS(16:0/14:0(3-OH)) => PE(16:0/14:0(3-OH)); enzyme: Phosphatidylserine decarboxylase proenzyme; found in 1 microbe, among them Escherichia coli; source PathBank
PS(16:0/19:0cycv8c) => PE(16:0/19:0cycv8c); enzyme: Phosphatidylserine decarboxylase proenzyme; found in 1 microbe, among them Escherichia coli; source PathBank
PS(16:1(9Z)/17:0cycw7c) => PE(16:1(9Z)/17:0cycw7c); enzyme: Phosphatidylserine decarboxylase proenzyme; found in 1 microbe, among them Escherichia coli; source PathBank
PS(16:1(9Z)/19:0cycv8c) => PE(16:1(9Z)/19:0cycv8c); enzyme: Phosphatidylserine decarboxylase proenzyme; found in 1 microbe, among them Escherichia coli; source PathBank
PS(17:0cycw7c/12:0(3-OH)) => PE(17:0cycw7c/12:0(3-OH)); enzyme: Phosphatidylserine decarboxylase proenzyme; found in 1 microbe, among them Escherichia coli; source PathBank
PS(17:0cycw7c/16:0) => PE(17:0cycw7c/16:0); enzyme: Phosphatidylserine decarboxylase proenzyme; found in 1 microbe, among them Escherichia coli; source PathBank
PS(18:1(9Z)/15:0cyclo) => PE(18:1(9Z)/15:0cyclo); enzyme: Phosphatidylserine decarboxylase proenzyme; found in 1 microbe, among them Escherichia coli; source PathBank
PS(18:1(9Z)/19:0cycv8c) => PE(18:1(9Z)/19:0cycv8c); enzyme: Phosphatidylserine decarboxylase proenzyme; found in 1 microbe, among them Escherichia coli; source PathBank
PS(19:0cycv8c/18:1(9Z)) => PE(19:0cycv8c/18:1(9Z)); enzyme: Phosphatidylserine decarboxylase proenzyme; found in 1 microbe, among them Escherichia coli; source PathBank
PS(19:0/16:1(9Z)) => PE(19:0/16:1(9Z)); enzyme: Phosphatidylserine decarboxylase proenzyme; found in 1 microbe, among them Escherichia coli; source PathBank
PS(19:0/18:1(11Z)) => PE(19:0/18:1(11Z)); enzyme: Phosphatidylserine decarboxylase proenzyme; found in 1 microbe, among them Escherichia coli; source PathBank
PS(19:0cycv8c/10:0(3-OH)) => PE(19:0cycv8c/10:0(3-OH)); enzyme: Phosphatidylserine decarboxylase proenzyme; found in 1 microbe, among them Escherichia coli; source PathBank
PS(19:0cycv8c/12:0(3-OH)) => PE(19:0cycv8c/12:0(3-OH)); enzyme: Phosphatidylserine decarboxylase proenzyme; found in 1 microbe, among them Escherichia coli; source PathBank
PS(19:iso/10:0(3-OH)) => PE(19:iso/10:0(3-OH)); enzyme: Phosphatidylserine decarboxylase proenzyme; found in 1 microbe, among them Escherichia coli; source PathBank
PS(19:iso/12:0(3-OH)) => PE(19:iso/12:0(3-OH)); enzyme: Phosphatidylserine decarboxylase proenzyme; found in 1 microbe, among them Escherichia coli; source PathBank
PS(19:iso/14:0(3-OH)) => PE(19:iso/14:0(3-OH)); enzyme: Phosphatidylserine decarboxylase proenzyme; found in 1 microbe, among them Escherichia coli; source PathBank
PS(19:iso/14:0) => PE(19:iso/14:0); enzyme: Phosphatidylserine decarboxylase proenzyme; found in 1 microbe, among them Escherichia coli; source PathBank
L-Lysine => Cadaverine; enzyme: Inducible lysine decarboxylase; found in 1 microbe, among them Escherichia coli; source PathBank
S-Adenosylmethionine => Decarboxy-SAM; enzyme: S-adenosylmethionine decarboxylase proenzyme; found in 1 microbe, among them Escherichia coli; source PathBank
R-Methylmalonyl-CoA => Propionyl-CoA; enzyme: Methylmalonyl-CoA decarboxylase; found in 1 microbe, among them Escherichia coli; source PathBank
Malonyl-CoA => Water; enzyme: Acetyl-coenzyme A carboxylase carboxyl transferase subunit alpha; found in 1 microbe, among them Escherichia coli; source PathBank
Hydrogen carbonate => Hydrogen Ion; enzyme: Acetyl-coenzyme A carboxylase carboxyl transferase subunit beta; found in 1 microbe, among them Escherichia coli; source PathBank
L-Glutamic acid => 4-(Glutamylamino) butanoate; enzyme: Glutamate decarboxylase; found in 1 microbe, among them Saccharomyces cerevisiae; source PathBank
Ornithine => Putrescine; enzyme: Ornithine decarboxylase; found in 1 microbe; source PathBank
S-Adenosylmethionine => S-Adenosylmethioninamine; enzyme: S-adenosylmethionine decarboxylase proenzyme; found in 1 microbe; source PathBank
4-Phosphopantothenoylcysteine => 4'-phosphopantetheine; enzyme: Phosphopantothenoylcysteine decarboxylase subunit SIS2; found in 1 microbe, among them Saccharomyces cerevisiae; source PathBank
Phenylpyruvic acid => Phenylacetaldehyde; enzyme: Pyruvate decarboxylase isozyme 1; found in 1 microbe, among them Saccharomyces cerevisiae; source PathBank
4-Hydroxyphenylpyruvic acid => 4-Hydroxyphenylacetaldehyde; enzyme: Pyruvate decarboxylase isozyme 1; found in 1 microbe; source PathBank
Indolepyruvate => Indoleacetaldehyde; enzyme: Pyruvate decarboxylase isozyme 1; found in 1 microbe; source PathBank
Hydrogen carbonate => Oxalacetic acid; enzyme: Pyruvate carboxylase 1; found in 1 microbe; source PathBank
Pyruvic acid => Acetaldehyde; enzyme: Pyruvate decarboxylase isozyme 1; found in 1 microbe; source PathBank
Hydrogen carbonate => Malonyl-CoA; enzyme: Acetyl-CoA carboxylase; found in 1 microbe; source PathBank
5'-Phosphoribosyl-N-formylglycineamide => N10-Formyl-THF; enzyme: Phosphoribosylaminoimidazole carboxylase; found in 1 microbe
Tetrahydrofolic acid => Glycineamideribotide; enzyme: Phosphoribosylaminoimidazole carboxylase; found in 1 microbe; source PathBank
Pyruvic acid => (S)-2-Acetolactate; enzyme: Pyruvate decarboxylase isozyme 3; found in 1 microbe; source PathBank

Reaction type: Carboxylation